Curated chemical-gene interactions, Comparative Toxicogenomics Database (part 2 of 5)
Organism: Homo sapiens

- Dronabinol inhibits the reaction [the compound results in increased activity of CNR1 protein] (PMID 28861508)
- FDU-PB-22 inhibits the reaction [[3-(2-hydroxy-4-(1,1-dimethylheptyl)phenyl)-4-(3-hydroxypropyl)cyclohexanol binds to and results in increased activity of CNR1 protein] inhibits the reaction [the compound results in increased chemical synthesis of Cyclic AMP]] (PMID 27429655)
- FUB-PB-22 compound inhibits the reaction [[3-(2-hydroxy-4-(1,1-dimethylheptyl)phenyl)-4-(3-hydroxypropyl)cyclohexanol binds to and results in increased activity of CNR1 protein] inhibits the reaction [the compound results in increased chemical synthesis of Cyclic AMP]] (PMID 27429655)
- Indazoles analog inhibits the reaction [[3-(2-hydroxy-4-(1,1-dimethylheptyl)phenyl)-4-(3-hydroxypropyl)cyclohexanol binds to and results in increased activity of CNR1 protein] inhibits the reaction [the compound results in increased chemical synthesis of Cyclic AMP]] (PMID 27429655)
- Indoles analog inhibits the reaction [[3-(2-hydroxy-4-(1,1-dimethylheptyl)phenyl)-4-(3-hydroxypropyl)cyclohexanol binds to and results in increased activity of CNR1 protein] inhibits the reaction [the compound results in increased chemical synthesis of Cyclic AMP]] (PMID 27429655)
- [Medroxyprogesterone Acetate co-treated with Estradiol co-treated with the compound] results in increased expression of CNR1 mRNA (PMID 31154070)
- N-(1-adamantyl)-1-(5-fluoropentyl)-1H-indazole-3-carboxamide inhibits the reaction [[3-(2-hydroxy-4-(1,1-dimethylheptyl)phenyl)-4-(3-hydroxypropyl)cyclohexanol binds to and results in increased activity of CNR1 protein] inhibits the reaction [the compound results in increased chemical synthesis of Cyclic AMP]] (PMID 27429655)
- N-(1-adamantyl)-1-pentylindazole-3-carboxamide analog inhibits the reaction [[3-(2-hydroxy-4-(1,1-dimethylheptyl)phenyl)-4-(3-hydroxypropyl)cyclohexanol binds to and results in increased activity of CNR1 protein] inhibits the reaction [the compound results in increased chemical synthesis of Cyclic AMP]] (PMID 27429655)
- N-1-naphthalenyl-1-pentyl-1H-indazole-3-carboxamide analog inhibits the reaction [[3-(2-hydroxy-4-(1,1-dimethylheptyl)phenyl)-4-(3-hydroxypropyl)cyclohexanol binds to and results in increased activity of CNR1 protein] inhibits the reaction [the compound results in increased chemical synthesis of Cyclic AMP]] (PMID 27429655)
- N-1-naphthalenyl-1-pentyl-1H-indazole-3-carboxamide inhibits the reaction [[3-(2-hydroxy-4-(1,1-dimethylheptyl)phenyl)-4-(3-hydroxypropyl)cyclohexanol binds to and results in increased activity of CNR1 protein] inhibits the reaction [the compound results in increased chemical synthesis of Cyclic AMP]] (PMID 27429655)
- N-(adamantan-1-yl)-1-(5-fluoropentyl)-1H-indole-3-carboxamide inhibits the reaction [[3-(2-hydroxy-4-(1,1-dimethylheptyl)phenyl)-4-(3-hydroxypropyl)cyclohexanol binds to and results in increased activity of CNR1 protein] inhibits the reaction [the compound results in increased chemical synthesis of Cyclic AMP]] (PMID 27429655)
- N-(adamtan-1-yl)-1-pentyl-1H-indole-3-carboxamide analog inhibits the reaction [[3-(2-hydroxy-4-(1,1-dimethylheptyl)phenyl)-4-(3-hydroxypropyl)cyclohexanol binds to and results in increased activity of CNR1 protein] inhibits the reaction [the compound results in increased chemical synthesis of Cyclic AMP]] (PMID 27429655)
- N-(adamtan-1-yl)-1-pentyl-1H-indole-3-carboxamide inhibits the reaction [[3-(2-hydroxy-4-(1,1-dimethylheptyl)phenyl)-4-(3-hydroxypropyl)cyclohexanol binds to and results in increased activity of CNR1 protein] inhibits the reaction [the compound results in increased chemical synthesis of Cyclic AMP]] (PMID 27429655)
- napht-1-yl 1-(5-fluoropentyl)-1H-indole-3-carboxylate inhibits the reaction [[3-(2-hydroxy-4-(1,1-dimethylheptyl)phenyl)-4-(3-hydroxypropyl)cyclohexanol binds to and results in increased activity of CNR1 protein] inhibits the reaction [the compound results in increased chemical synthesis of Cyclic AMP]] (PMID 27429655)
- THJ-2201 inhibits the reaction [[3-(2-hydroxy-4-(1,1-dimethylheptyl)phenyl)-4-(3-hydroxypropyl)cyclohexanol binds to and results in increased activity of CNR1 protein] inhibits the reaction [the compound results in increased chemical synthesis of Cyclic AMP]] (PMID 27429655)
- XLR-11 analog inhibits the reaction [[3-(2-hydroxy-4-(1,1-dimethylheptyl)phenyl)-4-(3-hydroxypropyl)cyclohexanol binds to and results in increased activity of CNR1 protein] inhibits the reaction [the compound results in increased chemical synthesis of Cyclic AMP]] (PMID 27429655)
- XLR-11 inhibits the reaction [[3-(2-hydroxy-4-(1,1-dimethylheptyl)phenyl)-4-(3-hydroxypropyl)cyclohexanol binds to and results in increased activity of CNR1 protein] inhibits the reaction [the compound results in increased chemical synthesis of Cyclic AMP]] (PMID 27429655)
- 1-(2-cyclohexylethyl)-3-(2-methoxyphenylacetyl)indole inhibits the reaction [[3-(2-hydroxy-4-(1,1-dimethylheptyl)phenyl)-4-(3-hydroxypropyl)cyclohexanol binds to and results in increased activity of CNR2 protein] inhibits the reaction [the compound results in increased chemical synthesis of Cyclic AMP]] (PMID 27429655)
- (1-(2-morpholin-4-yl-ethyl)-1H-indol-3-yl)-(2,2,3,3-tetramethylcyclopropyl)methanone inhibits the reaction [[3-(2-hydroxy-4-(1,1-dimethylheptyl)phenyl)-4-(3-hydroxypropyl)cyclohexanol binds to and results in increased activity of CNR2 protein] inhibits the reaction [the compound results in increased chemical synthesis of Cyclic AMP]] (PMID 27429655)
- 1-(5-fluoropentyl)-3-(4-methyl-1-naphthoyl)indole analog inhibits the reaction [[3-(2-hydroxy-4-(1,1-dimethylheptyl)phenyl)-4-(3-hydroxypropyl)cyclohexanol binds to and results in increased activity of CNR2 protein] inhibits the reaction [the compound results in increased chemical synthesis of Cyclic AMP]] (PMID 27429655)
- 1-(5-fluoropentyl)-3-(4-methyl-1-naphthoyl)indole inhibits the reaction [[3-(2-hydroxy-4-(1,1-dimethylheptyl)phenyl)-4-(3-hydroxypropyl)cyclohexanol binds to and results in increased activity of CNR2 protein] inhibits the reaction [the compound results in increased chemical synthesis of Cyclic AMP]] (PMID 27429655)
- 1-(cyclohexylmethyl)-1H-indole-3-carboxylic acid 8-quinolinyl ester inhibits the reaction [[3-(2-hydroxy-4-(1,1-dimethylheptyl)phenyl)-4-(3-hydroxypropyl)cyclohexanol binds to and results in increased activity of CNR2 protein] inhibits the reaction [the compound results in increased chemical synthesis of Cyclic AMP]] (PMID 27429655)
- 1-pentyfluoro-1H-indole-3-carboxylic acid 8-quinolinyl ester inhibits the reaction [[3-(2-hydroxy-4-(1,1-dimethylheptyl)phenyl)-4-(3-hydroxypropyl)cyclohexanol binds to and results in increased activity of CNR2 protein] inhibits the reaction [the compound results in increased chemical synthesis of Cyclic AMP]] (PMID 27429655)
- (1-pentyl-1H-indol-3-yl)(2,2,3,3-tetramethylcyclopropyl)methanone inhibits the reaction [[3-(2-hydroxy-4-(1,1-dimethylheptyl)phenyl)-4-(3-hydroxypropyl)cyclohexanol binds to and results in increased activity of CNR2 protein] inhibits the reaction [the compound results in increased chemical synthesis of Cyclic AMP]] (PMID 27429655)
- 1-pentyl-1H-indole-3-carboxylic acid 8-quinolinyl ester inhibits the reaction [[3-(2-hydroxy-4-(1,1-dimethylheptyl)phenyl)-4-(3-hydroxypropyl)cyclohexanol binds to and results in increased activity of CNR2 protein] inhibits the reaction [the compound results in increased chemical synthesis of Cyclic AMP]] (PMID 27429655)
- 1-pentyl-3-(1-naphthoyl)indole analog inhibits the reaction [[3-(2-hydroxy-4-(1,1-dimethylheptyl)phenyl)-4-(3-hydroxypropyl)cyclohexanol binds to and results in increased activity of CNR2 protein] inhibits the reaction [the compound results in increased chemical synthesis of Cyclic AMP]] (PMID 27429655)
- 2-(4-methoxyphenyl)-1-(1-pentyl-indol-3-yl)methanone inhibits the reaction [[3-(2-hydroxy-4-(1,1-dimethylheptyl)phenyl)-4-(3-hydroxypropyl)cyclohexanol binds to and results in increased activity of CNR2 protein] inhibits the reaction [the compound results in increased chemical synthesis of Cyclic AMP]] (PMID 27429655)
- [3-(2-hydroxy-4-(1,1-dimethylheptyl)phenyl)-4-(3-hydroxypropyl)cyclohexanol binds to and results in increased activity of CNR2 protein] inhibits the reaction [the compound results in increased abundance of Cyclic AMP] (PMID 17558435)
- [3-(2-hydroxy-4-(1,1-dimethylheptyl)phenyl)-4-(3-hydroxypropyl)cyclohexanol binds to and results in increased activity of CNR2 protein] inhibits the reaction [the compound results in increased chemical synthesis of Cyclic AMP] (PMID 27429655)
- 3-(2-hydroxy-4-(1,1-dimethylheptyl)phenyl)-4-(3-hydroxypropyl)cyclohexanol inhibits the reaction [the compound results in increased activity of CNR2 protein] (PMID 28861508)
- 3-((adamantan-1-yl)carbonyl)-1-pentylindole analog inhibits the reaction [[3-(2-hydroxy-4-(1,1-dimethylheptyl)phenyl)-4-(3-hydroxypropyl)cyclohexanol binds to and results in increased activity of CNR2 protein] inhibits the reaction [the compound results in increased chemical synthesis of Cyclic AMP]] (PMID 27429655)
- 3-((adamantan-1-yl)carbonyl)-1-pentylindole inhibits the reaction [[3-(2-hydroxy-4-(1,1-dimethylheptyl)phenyl)-4-(3-hydroxypropyl)cyclohexanol binds to and results in increased activity of CNR2 protein] inhibits the reaction [the compound results in increased chemical synthesis of Cyclic AMP]] (PMID 27429655)
- (4-ethyl-1-naphthalenyl)(1-(5-fluoropentyl)-1H-indol-3-yl)methanone inhibits the reaction [[3-(2-hydroxy-4-(1,1-dimethylheptyl)phenyl)-4-(3-hydroxypropyl)cyclohexanol binds to and results in increased activity of CNR2 protein] inhibits the reaction [the compound results in increased chemical synthesis of Cyclic AMP]] (PMID 27429655)
- AM 6527 analog inhibits the reaction [[3-(2-hydroxy-4-(1,1-dimethylheptyl)phenyl)-4-(3-hydroxypropyl)cyclohexanol binds to and results in increased activity of CNR2 protein] inhibits the reaction [the compound results in increased chemical synthesis of Cyclic AMP]] (PMID 27429655)
- AM 6527 inhibits the reaction [[3-(2-hydroxy-4-(1,1-dimethylheptyl)phenyl)-4-(3-hydroxypropyl)cyclohexanol binds to and results in increased activity of CNR2 protein] inhibits the reaction [the compound results in increased chemical synthesis of Cyclic AMP]] (PMID 27429655)
- CNR2 protein affects the susceptibility to the compound (PMID 27527584, 30504240)
- CNR2 protein inhibits the reaction [the compound results in increased chemical synthesis of Cyclic AMP] (PMID 27429655)
- [Dronabinol binds to and results in increased activity of CNR2 protein] inhibits the reaction [the compound results in increased chemical synthesis of Cyclic AMP] (PMID 27429655)
- Dronabinol inhibits the reaction [[3-(2-hydroxy-4-(1,1-dimethylheptyl)phenyl)-4-(3-hydroxypropyl)cyclohexanol binds to and results in increased activity of CNR2 protein] inhibits the reaction [the compound results in increased chemical synthesis of Cyclic AMP]] (PMID 27429655)
- Dronabinol inhibits the reaction [the compound results in increased activity of CNR2 protein] (PMID 28861508)
- FDU-PB-22 inhibits the reaction [[3-(2-hydroxy-4-(1,1-dimethylheptyl)phenyl)-4-(3-hydroxypropyl)cyclohexanol binds to and results in increased activity of CNR2 protein] inhibits the reaction [the compound results in increased chemical synthesis of Cyclic AMP]] (PMID 27429655)
- FUB-PB-22 compound inhibits the reaction [[3-(2-hydroxy-4-(1,1-dimethylheptyl)phenyl)-4-(3-hydroxypropyl)cyclohexanol binds to and results in increased activity of CNR2 protein] inhibits the reaction [the compound results in increased chemical synthesis of Cyclic AMP]] (PMID 27429655)
- Indazoles analog inhibits the reaction [[3-(2-hydroxy-4-(1,1-dimethylheptyl)phenyl)-4-(3-hydroxypropyl)cyclohexanol binds to and results in increased activity of CNR2 protein] inhibits the reaction [the compound results in increased chemical synthesis of Cyclic AMP]] (PMID 27429655)
- Indoles analog inhibits the reaction [[3-(2-hydroxy-4-(1,1-dimethylheptyl)phenyl)-4-(3-hydroxypropyl)cyclohexanol binds to and results in increased activity of CNR2 protein] inhibits the reaction [the compound results in increased chemical synthesis of Cyclic AMP]] (PMID 27429655)
- [Medroxyprogesterone Acetate co-treated with Estradiol co-treated with the compound] results in increased expression of CNR2 mRNA (PMID 31154070)
- N-(1-adamantyl)-1-(5-fluoropentyl)-1H-indazole-3-carboxamide inhibits the reaction [[3-(2-hydroxy-4-(1,1-dimethylheptyl)phenyl)-4-(3-hydroxypropyl)cyclohexanol binds to and results in increased activity of CNR2 protein] inhibits the reaction [the compound results in increased chemical synthesis of Cyclic AMP]] (PMID 27429655)
- N-(1-adamantyl)-1-pentylindazole-3-carboxamide analog inhibits the reaction [[3-(2-hydroxy-4-(1,1-dimethylheptyl)phenyl)-4-(3-hydroxypropyl)cyclohexanol binds to and results in increased activity of CNR2 protein] inhibits the reaction [the compound results in increased chemical synthesis of Cyclic AMP]] (PMID 27429655)
- N-1-naphthalenyl-1-pentyl-1H-indazole-3-carboxamide analog inhibits the reaction [[3-(2-hydroxy-4-(1,1-dimethylheptyl)phenyl)-4-(3-hydroxypropyl)cyclohexanol binds to and results in increased activity of CNR2 protein] inhibits the reaction [the compound results in increased chemical synthesis of Cyclic AMP]] (PMID 27429655)
- N-1-naphthalenyl-1-pentyl-1H-indazole-3-carboxamide inhibits the reaction [[3-(2-hydroxy-4-(1,1-dimethylheptyl)phenyl)-4-(3-hydroxypropyl)cyclohexanol binds to and results in increased activity of CNR2 protein] inhibits the reaction [the compound results in increased chemical synthesis of Cyclic AMP]] (PMID 27429655)
- N-(adamantan-1-yl)-1-(5-fluoropentyl)-1H-indole-3-carboxamide inhibits the reaction [[3-(2-hydroxy-4-(1,1-dimethylheptyl)phenyl)-4-(3-hydroxypropyl)cyclohexanol binds to and results in increased activity of CNR2 protein] inhibits the reaction [the compound results in increased chemical synthesis of Cyclic AMP]] (PMID 27429655)
- N-(adamtan-1-yl)-1-pentyl-1H-indole-3-carboxamide analog inhibits the reaction [[3-(2-hydroxy-4-(1,1-dimethylheptyl)phenyl)-4-(3-hydroxypropyl)cyclohexanol binds to and results in increased activity of CNR2 protein] inhibits the reaction [the compound results in increased chemical synthesis of Cyclic AMP]] (PMID 27429655)
- N-(adamtan-1-yl)-1-pentyl-1H-indole-3-carboxamide inhibits the reaction [[3-(2-hydroxy-4-(1,1-dimethylheptyl)phenyl)-4-(3-hydroxypropyl)cyclohexanol binds to and results in increased activity of CNR2 protein] inhibits the reaction [the compound results in increased chemical synthesis of Cyclic AMP]] (PMID 27429655)
- napht-1-yl 1-(5-fluoropentyl)-1H-indole-3-carboxylate inhibits the reaction [[3-(2-hydroxy-4-(1,1-dimethylheptyl)phenyl)-4-(3-hydroxypropyl)cyclohexanol binds to and results in increased activity of CNR2 protein] inhibits the reaction [the compound results in increased chemical synthesis of Cyclic AMP]] (PMID 27429655)
- Pertussis Toxin inhibits the reaction [[3-(2-hydroxy-4-(1,1-dimethylheptyl)phenyl)-4-(3-hydroxypropyl)cyclohexanol binds to and results in increased activity of CNR2 protein] inhibits the reaction [the compound results in increased abundance of Cyclic AMP]] (PMID 17558435)
- Pertussis Toxin inhibits the reaction [[virodhamine binds to and results in increased activity of CNR2 protein] inhibits the reaction [the compound results in increased abundance of Cyclic AMP]] (PMID 17558435)
- SR 144528 inhibits the reaction [[3-(2-hydroxy-4-(1,1-dimethylheptyl)phenyl)-4-(3-hydroxypropyl)cyclohexanol binds to and results in increased activity of CNR2 protein] inhibits the reaction [the compound results in increased abundance of Cyclic AMP]] (PMID 17558435)
- SR 144528 inhibits the reaction [[virodhamine binds to and results in increased activity of CNR2 protein] inhibits the reaction [the compound results in increased abundance of Cyclic AMP]] (PMID 17558435)
- THJ-2201 inhibits the reaction [[3-(2-hydroxy-4-(1,1-dimethylheptyl)phenyl)-4-(3-hydroxypropyl)cyclohexanol binds to and results in increased activity of CNR2 protein] inhibits the reaction [the compound results in increased chemical synthesis of Cyclic AMP]] (PMID 27429655)
- [virodhamine binds to and results in increased activity of CNR2 protein] inhibits the reaction [the compound results in increased abundance of Cyclic AMP] (PMID 17558435)
- XLR-11 analog inhibits the reaction [[3-(2-hydroxy-4-(1,1-dimethylheptyl)phenyl)-4-(3-hydroxypropyl)cyclohexanol binds to and results in increased activity of CNR2 protein] inhibits the reaction [the compound results in increased chemical synthesis of Cyclic AMP]] (PMID 27429655)
- XLR-11 inhibits the reaction [[3-(2-hydroxy-4-(1,1-dimethylheptyl)phenyl)-4-(3-hydroxypropyl)cyclohexanol binds to and results in increased activity of CNR2 protein] inhibits the reaction [the compound results in increased chemical synthesis of Cyclic AMP]] (PMID 27429655)
- anandamide inhibits the reaction [the compound results in increased phosphorylation of CREB1 protein] (PMID 30610963)
- the compound results in increased phosphorylation of and results in increased activity of CREB1 protein (PMID 29179997)
- the compound promotes the reaction [GCM1 protein binds to CREBBP protein] (PMID 16166624)
- CREBBP protein affects the reaction [the compound results in increased activity of GCM1 protein] (PMID 16166624)
- [perfluorooctane sulfonic acid co-treated with the compound] results in increased expression of CRH mRNA (PMID 33144174)
- cobaltous chloride promotes the reaction [Valproic Acid promotes the reaction [the compound results in decreased expression of CSH1 mRNA]] (PMID 38296531)
- [Valproic Acid co-treated with the compound] results in decreased expression of CSH1 mRNA (PMID 38296531)
- [Valproic Acid co-treated with the compound] results in decreased expression of CSH1 protein (PMID 38296531)
- Valproic Acid promotes the reaction [the compound results in decreased expression of CSH1 mRNA] (PMID 38296531)
- [nickel sulfate co-treated with the compound] results in increased secretion of CXCL8 protein (PMID 23526216)
- Aminoglutethimide inhibits the reaction [the compound results in increased expression of CYP11A1 mRNA] (PMID 16935330)
- [the compound co-treated with triptolide] results in decreased expression of CYP11A1 mRNA (PMID 31557376)
- Hexachlorocyclohexane inhibits the reaction [the compound results in increased expression of CYP11A1 mRNA] (PMID 17080404)
- Metyrapone inhibits the reaction [the compound results in increased expression of CYP11A1 mRNA] (PMID 16935330)
- Valproic Acid affects the reaction [the compound affects the expression of CYP11A1 mRNA] (PMID 20726872)
- [1-chloro-4-(2,2-dichloro-1-(4-chlorophenyl)ethenyl)-3-(methylsulfonyl)benzene co-treated with the compound] affects the expression of CYP11B1 mRNA (PMID 19900470)
- [the compound co-treated with triptolide] results in decreased expression of CYP11B1 mRNA (PMID 31557376)
- Hexachlorocyclohexane inhibits the reaction [the compound results in increased expression of CYP11B1 mRNA] (PMID 17080404)
- [1-chloro-4-(2,2-dichloro-1-(4-chlorophenyl)ethenyl)-3-(methylsulfonyl)benzene co-treated with the compound] affects the expression of CYP11B2 mRNA (PMID 19900470)
- [the compound co-treated with triptolide] results in decreased expression of CYP11B2 mRNA (PMID 31557376)
- Hexachlorocyclohexane inhibits the reaction [the compound results in increased expression of CYP11B2 mRNA] (PMID 17080404)
- Ketoconazole promotes the reaction [the compound results in increased expression of CYP11B2 mRNA] (PMID 16935330)
- Apigenin inhibits the reaction [the compound results in increased expression of CYP17A1 mRNA] (PMID 23370353)
- [the compound co-treated with triptolide] results in decreased expression of CYP17A1 mRNA (PMID 31557376)
- Hexachlorocyclohexane inhibits the reaction [the compound results in increased expression of CYP17A1 mRNA] (PMID 17080404)
- Ketoconazole inhibits the reaction [the compound results in increased expression of CYP17A1 mRNA] (PMID 16935330)
- Metyrapone inhibits the reaction [the compound results in increased expression of CYP17A1 mRNA] (PMID 16935330)
- TGFB1 protein inhibits the reaction [the compound results in increased expression of CYP17A1 mRNA] (PMID 15625562)
- Valproic Acid inhibits the reaction [the compound results in increased expression of CYP17A1 mRNA] (PMID 20726872)
- 1-(6-((3-methoxyestra-1,3,5(10)-trien-17-yl)amino)hexyl)-1H-pyrrole-2,5-dione inhibits the reaction [the compound results in increased expression of CYP19A1 mRNA] (PMID 29701941)
- Alitretinoin inhibits the reaction [NR5A2 protein promotes the reaction [[the compound co-treated with Tetradecanoylphorbol Acetate] results in increased expression of CYP19A1 mRNA]] (PMID 16357189)
- Aminoglutethimide inhibits the reaction [the compound results in increased expression of CYP19A1 mRNA] (PMID 16935330)
- Atrazine inhibits the reaction [the compound results in increased expression of CYP19A1 mRNA] (PMID 28859905)
- [the compound co-treated with Tetradecanoylphorbol Acetate] results in increased expression of CYP19A1 mRNA (PMID 16357189)
- [the compound results in increased activity of CYP19A1 protein] which results in increased abundance of Estradiol (PMID 20087668)
- [the compound results in increased activity of CYP19A1 protein] which results in increased abundance of Testosterone (PMID 20087668)
- Hexachlorocyclohexane inhibits the reaction [the compound results in increased expression of CYP19A1 mRNA] (PMID 17080404)
- mono-(2-ethylhexyl)phthalate inhibits the reaction [the compound results in increased expression of CYP19A1 mRNA] (PMID 19822197)
- NR4A1 protein inhibits the reaction [the compound results in increased expression of CYP19A1 mRNA] (PMID 19822197)
- NR4A2 protein inhibits the reaction [the compound results in increased expression of CYP19A1 mRNA] (PMID 19822197)
- NR4A3 protein inhibits the reaction [the compound results in increased expression of CYP19A1 mRNA] (PMID 19822197)
- NR5A2 protein promotes the reaction [[the compound co-treated with Tetradecanoylphorbol Acetate] results in increased expression of CYP19A1 mRNA] (PMID 16357189)
- Valproic Acid inhibits the reaction [the compound results in increased activity of CYP19A1 protein] (PMID 20726872)
- Valproic Acid inhibits the reaction [the compound results in increased expression of CYP19A1 mRNA] (PMID 20726872)
- ZNF461 protein inhibits the reaction [the compound results in increased expression of CYP19A1 mRNA] (PMID 19822197)
- Valproic Acid affects the reaction [the compound affects the expression of CYP1A1 mRNA] (PMID 20726872)
- Apigenin inhibits the reaction [the compound results in increased expression of CYP21A2 mRNA] (PMID 23370353)
- [the compound co-treated with Ketoconazole] results in decreased expression of CYP21A2 mRNA (PMID 16935330)
- [the compound co-treated with triptolide] results in decreased expression of CYP21A2 mRNA (PMID 31557376)
- daidzein inhibits the reaction [the compound results in increased expression of CYP21A2 mRNA] (PMID 23370353)
- Valproic Acid inhibits the reaction [the compound results in increased expression of CYP21A2 mRNA] (PMID 20726872)
- [S-(1,2-dichlorovinyl)cysteine co-treated with the compound] results in decreased expression of CYP2E1 mRNA (PMID 37544576)
- [S-(1,2-dichlorovinyl)cysteine co-treated with the compound] results in increased expression of CYP3A4 mRNA (PMID 37544576)
- PINK1 protein affects the reaction [the compound results in decreased expression of DNM1L protein] (PMID 24792327)
- epigallocatechin gallate inhibits the reaction [[Quinpirole binds to and results in increased activity of DRD2 protein] inhibits the reaction [the compound results in increased abundance of Cyclic AMP]] (PMID 17958328)
- [Quinpirole binds to and results in increased activity of DRD2 protein] inhibits the reaction [the compound results in increased abundance of Cyclic AMP] (PMID 17958328)
- the compound inhibits the reaction [EDN1 protein results in increased expression of ICAM2 mRNA] (PMID 25194819)
- Acetylcysteine inhibits the reaction [[EGF co-treated with the compound co-treated with Rotenone] results in increased expression of HSPD1 mRNA] (PMID 32092105)
- Acetylcysteine inhibits the reaction [[EGF co-treated with the compound co-treated with Rotenone] results in increased expression of SOD1 mRNA] (PMID 32092105)
- Acetylcysteine inhibits the reaction [[EGF co-treated with the compound co-treated with Rotenone] results in increased expression of SOD1 protein] (PMID 32092105)
- Acetylcysteine inhibits the reaction [[EGF co-treated with the compound co-treated with Rotenone] results in increased expression of SOD2 mRNA] (PMID 32092105)
- Acetylcysteine inhibits the reaction [[EGF co-treated with the compound co-treated with Rotenone] results in increased expression of SOD2 protein] (PMID 32092105)
- [EGF co-treated with the compound co-treated with Rotenone] results in increased expression of HSPD1 mRNA (PMID 32092105)
- [EGF co-treated with the compound co-treated with Rotenone] results in increased expression of SOD1 mRNA (PMID 32092105)
- [EGF co-treated with the compound co-treated with Rotenone] results in increased expression of SOD1 protein (PMID 32092105)
- [EGF co-treated with the compound co-treated with Rotenone] results in increased expression of SOD2 mRNA (PMID 32092105)
- [EGF co-treated with the compound co-treated with Rotenone] results in increased expression of SOD2 protein (PMID 32092105)
- the compound inhibits the reaction [Ethanol results in increased expression of EGR1 mRNA] (PMID 29802914)
- the compound inhibits the reaction [Ethanol results in increased expression of EGR1 protein] (PMID 29802914)
- Ethanol inhibits the reaction [the compound results in decreased expression of EGR1 mRNA] (PMID 29802914)
- Ethanol inhibits the reaction [the compound results in decreased expression of EGR1 protein] (PMID 29802914)
- [the compound co-treated with Diethylhexyl Phthalate] affects the expression of EIF3CL mRNA (PMID 35892601)
- Valproic Acid affects the reaction [the compound affects the expression of EPHX1 mRNA] (PMID 20726872)
- [the compound co-treated with Diethylhexyl Phthalate] affects the expression of ERV3-1-ZNF117 mRNA (PMID 35892601)
- [Cadmium Chloride results in increased abundance of Cadmium] inhibits the reaction [the compound results in increased expression of ERVFRD-1 mRNA] (PMID 35908931)
- the compound promotes the reaction [Benzo(a)pyrene results in increased expression of ERVFRD-1 mRNA] (PMID 24361490)
- N-(2-(4-bromocinnamylamino)ethyl)-5-isoquinolinesulfonamide affects the reaction [the compound results in increased expression of ERVFRD-1 mRNA] (PMID 35908931)
- Valproic Acid inhibits the reaction [the compound results in increased expression of ERVFRD-1 mRNA] (PMID 37385477)

Compound: Colforsin (MeSH D005576)
